Homoserine O-acetyltransferase (gene METAA, UniProt Q8A531, HMDBP13995); also called HAT, Homoserine transacetylase, HTA

Organism: Bacteroides thetaiotaomicron VPI-5482
EC: 2.3.1.31
Specific function: Transfers an acetyl group from acetyl-CoA to L-homoserine, forming acetyl-L-homoserine.
Domains: HTS (PF04204)

Pathways
Biosynthesis of amino acids (map01230); Biosynthesis of secondary metabolites (map01110); Cysteine and methionine metabolism (map00270); L-methionine biosynthesis via de novo pathway; Sulfur metabolism (map00920)

Gene Ontology
Biological process: L-methionine biosynthetic process from homoserine via O-succinyl-L-homoserine and cystathionine
Cellular component: cytoplasm
Molecular function: homoserine O-acetyltransferase activity; homoserine O-succinyltransferase activity

References
PMID 12663928